COPS3: innate immunity interactions
Curated in InnateDB. Organism: Homo sapiens.

NEDD8 physically associates with COPS3 (physical association). anti tag coimmunoprecipitation, epithelial cell, embryonic kidney cell line, PMID 21145461
PTGS2 physically associates with COPS3 (physical association). coimmunoprecipitation, epithelial cell, cervical cancer cell line, PMID 17429597